Organisms with evidence: Arabidopsis thaliana
Source: PlantCyc 17.0

Reaction steps:
1. chorismate <=> prephenate (EC 5.4.99.5)
   enzyme: GRMZM2G116087_P01 [Zea mays], encoded by GRMZM2G116087_P01; located in chloroplast stroma
   enzyme: chorismate mutase [Arabidopsis thaliana], encoded by AT1G69370; evidence: PMID 10564818, 8953244. Note: Three genes encoding chorismate mutase exist in Arabidopsis. AtCM1 and CM-3 are the plastidic isoforms, and AtCM2 the cytosolic isoform. The three genes are expressed in different tissues. In addition, AtCM1 is elicitor- and pathogen induced. Enzymatic activities of the three isoforms were demonstrated by complementing an E.coli and a yeast chorismate mutase-deficient strain. The enzymatic activities of AtCM1 and CM-3 are inhibited by phenylalanine and tyrosine, whereas the enzymatic activity of AtCM2 is not affected. Whilst the role of AtCM1 and CM-3 in tyrosine and phenylalanine biosynthesis is sound, the physiological role of AtCM2 is not clea
   enzyme: chorismate mutase [Zea mays], encoded by Zm00001d015509; located in cytosol
   enzyme: chorismate mutase [Arabidopsis thaliana], encoded by AT5G10870, AT3G29200; evidence: PMID 8953244, 10564818. Note: Three genes encoding chorismate mutase exist in Arabidopsis. AtCM1 and CM-3 are the plastidic isoforms, and AtCM2 the cytosolic isoform. The three genes are expressed in different tissues. In addition, AtCM1 is elicitor- and pathogen induced. Enzymatic activities of the three isoforms were demonstrated by complementing an E.coli and a yeast chorismate mutase-deficient strain. The enzymatic activities of AtCM1 and CM-3 are inhibited by phenylalanine and tyrosine, whereas the enzymatic activity of AtCM2 is not affected. Whilst the role of AtCM1 and CM-3 in tyrosine and phenylalanine biosynthesis is sound, the physiological role of AtCM2 is not clear.
2. prephenate + L-aspartate <=> L-arogenate + oxaloacetate (EC 2.6.1.78)
   no enzyme is linked to this step in the database
3. prephenate + L-glutamate <=> L-arogenate + 2-oxoglutarate (EC 2.6.1.79)
   enzyme: prephenate aminotransferase [Nicotiana sylvestris], gene not recorded
   enzyme: prephenate aminotransferase [Petunia x hybrida], gene not recorded
   enzyme: prephenate aminotransferase [Arabidopsis thaliana], encoded by AT2G22250; located in plastid
   follows step 1
4. H+ + L-arogenate => CO2 + H2O + L-phenylalanine (EC 4.2.1.91)
   enzyme: arogenate dehydratase [Arabidopsis thaliana], encoded by AT2G27820, AT3G44720, AT3G07630, AT1G11790, AT5G22630; evidence: PMID 16415218, 17726025. Note: There are six genes in the Arabidopsis genome previously predicted as prephenate dehydratase based on sequence similarity. Warpeha et al. demonstrated that PD1, encoded by one of the six genes, has prephenate dehydratase activity in vitro. However arogenate was not tested as an alternative substrate in that study. Thus it was not clear whether or not prephenate is the preferred substrate. Subsequently, Cho et al. expressed all six genes in E. coli and analyzed enzyme activities of the recombinant proteins. It was shown that three of them (AT2G27820, AT3G44720, At5G22630) lack any detectable activity towards prephenate, and the other three had significantly higher activity with arogenate than prephenate. The catalytic efficiency (Kcat/Km) for arogenate was 98-, 28- and 32-fold higher than that of prephenate when tested with AT1G08250, AT1G11790 and At3G07630, respectively. Consequently all six genes were re-annotated as arogenate dehydratase.
   enzyme: arogenate dehydratase [Spinacia oleracea], gene not recorded; activated by L-tyrosine (allosteric); inhibited by L-phenylalanine (competitive)
   enzyme: arogenate dehydratase [Sorghum bicolor], gene not recorded
   enzyme: arogenate dehydratase [Arabidopsis thaliana], encoded by AT1G08250; located in chloroplast; evidence: PMID 16415218, 17726025. Note: There are six genes in the Arabidopsis genome previously predicted as prephenate dehydratase based on sequence similarity. Warpeha et al. demonstrated that PD1, encoded by one of the six genes, has prephenate dehydratase activity in vitro. However arogenate was not tested as an alternative substrate in that study. Thus it was not clear whether or not prephenate is the preferred substrate. Subsequently, Cho et al. expressed all six genes in E. coli and analyzed enzyme activities of the recombinant proteins. It was shown that three of them (AT2G27820, AT3G44720, At5G22630) lack any detectable activity towards prephenate, and the other three had significantly higher activity with arogenate than prephenate. The catalytic efficiency (Kcat/Km) for arogenate was 98-, 28- and 32-fold higher than that of prephenate when tested with AT1G08250, AT1G11790 and At3G07630, respectively. Consequently all six genes were re-annotated as arogenate dehydratase.
   enzyme: arogenate dehydratase [Nicotiana sylvestris], gene not recorded; activated by L-tyrosine (allosteric); inhibited by Zn2+, Cu2+, Co2+, L-phenylalanine
   follows step 2
5. L-arogenate + NADP+ => L-tyrosine + CO2 + NADPH (EC 1.3.1.78)
   enzyme: arogenate dehydrogenase [Arabidopsis thaliana], encoded by AT1G15710; located in plastid; evidence: PMID 12354106. Note: There are two arogenate dehydrogenases in Arabidopsis, TyrAAT1 and TyrAAT2. TyrAAT1 has unusual structure in that there are two highly similar domains in a single polypeptide chain. Both domains possess arogenate dehydrogenase activity. As a result, TyrAAT1 has a catalytic efficiency (Kcat/Km) four times higher than that of TyrAAT2. TyrAAT2 also has weak prephenate dehydrogenase activity, whereas TyrAAT1 does not. Both enzymes are strictly NADP-dependent. Both are strongly feedback inhibited by tyrosine. TyrAAT1 is a monomer, whereas TyrAAT2 is a oligomer with a molecular mass greater than 600 kDa.
   enzyme: arogenate dehydrogenase [Arabidopsis thaliana], encoded by AT5G34930; evidence: PMID 12354106. Note: There are two arogenate dehydrogenases in Arabidopsis, TyrAAT1 and TyrAAT2. TyrAAT1 has unusual structure in that there are two highly similar domains in a single polypeptide chain. Both domains possess arogenate dehydrogenase activity. As a result, TyrAAT1 has a catalytic efficiency (Kcat/Km) four times higher than that of TyrAAT2. TyrAAT2 also has weak prephenate dehydrogenase activity, whereas TyrAAT1 does not. Both enzymes are strictly NADP-dependent. Both are strongly feedback inhibited by tyrosine. TyrAAT1 is a monomer, whereas TyrAAT2 is a oligomer with a molecular mass greater than 600 kDa.
   follows step 2, 3

Genes (14): GRMZM2G116087_P01, AT1G69370, Zm00001d015509, AT5G10870, AT3G29200, AT2G22250, AT2G27820, AT3G44720, AT3G07630, AT1G11790, AT1G08250, AT5G22630, AT1G15710, AT5G34930

This is the pathway superpathway of L-phenylalanine and L-tyrosine biosynthesis

Identifier: PWY-3481
Pathway class: Proteinogenic Amino Acid Biosynthesis
Sub-pathways: L-phenylalanine biosynthesis II; L-tyrosine biosynthesis II
References: PMID 3600376, 16660432, 3463961, 3985619

Summary:
The three aromatic amino acids tryptophan, tyrosine, and phenylalanine are all derived from a common precursor chorismate. In tyrosine and phenylalanine biosynthesis, chorismate is first converted to an intermediate prephenate. There are two possible routes to synthesize phenylalanine or tyrosine from the intermediate prephenate: 1) via arogenate by the activity of prephenate aminotransferase, illustrated here, or 2) via phenylpyruvate by the activity of prephenate dehydratase for phenylalanine synthesis, or via hydroxyphenylpyruvate by the activity of prephenate dehydrogenase for tyrosine synthesis. The latter route has been confirmed in many microorganisms including E.coli and yeast. In fact, the two alternative routes have been reported co-exist in microorganisms. However, compiling evidence suggests that many plants may only employ the arogenate route for phenylalanine and tyrosine synthesis. There is so far no sound evidence support the other route in plants.
